Reaction: (13Z)-docosenoyl-CoA + (R)-carnitine = CoA + erucoylcarnitine
Mass and charge balanced.

The same reaction in each source database:
- BiGG: Coenzyme A + Docosenoylcarnitine = L-Carnitine + Cis-13-docosenoyl-CoA

Names: Carnitine O-Palmitoyltransferase; Carnitine O-Acetyltransferase

Source identifiers: BiGG HMR_2705, BiGG HMR_2707
MetaNetX MNXR158578
